CG11598, CG11598 gene product from transcript CG11598-RB (Drosophila melanogaster)

Lipid-related gene in the LIPID MAPS Proteome Database (LMP009018). Gene ID 41554. UniProt Q0KI77.

Synonyms: Dmel\CG11598
Map Location: 87C3-87C3
Similarity: Belongs to the AB hydrolase superfamily. Lipase family.
GO function: lipase activity (ISS)
GO process: lipid catabolic process (IEA); lipid metabolic process (ISS); multicellular organism reproduction (IEP)
GO component: extracellular space (IDA)
Domains: Alpha/Beta hydrolase fold; Alpha/beta hydrolase fold-1; Lipase, eukaryotic; Partial AB-hydrolase lipase domain